# 1-(6-Oxo-6H-dibenzo[b,d]pyran-3-yl)-1H-pyrrole-2,5-dione
KEGG compound C15433

Properties:
Formula: C17H9NO4
Exact mass: 291.0532
Mol weight: 291.26

Cross-references:
PubChem: 17396430
ChEBI: 79933
NIKKAJI: J2.794.461B
